OXR1 (oxidation resistance 1)
Signalling relations curated in SPIKE. Organism: Homo sapiens.

- Upstream: ATM regulates (effect not stated) OXR1 by phosphorylation [Matsuoka 2007, PMID 17525332]